Complex: Neuronal nicotinic acetylcholine receptor complex, alpha9
Organism: Mus musculus
Complex Portal accession: CPX-227
Also called: neuronal nicotinic acetylcholine-gated receptor complex; neuronal nicotinic acetylcholine-gated cation channel complex; neuronal nicotinic acetylcholine-gated receptor-channel complex; neuronal nicotinic acetylcholine-gated ion channel complex; neuronal nicotinic cholinergic receptor complex, alpha9; neuronal acetylcholine receptor; alpha9; ionotropic acetylcholine receptor complex
Assembly: Homopentamer

A ligand-gated ion channel receptor complex that is sensitive to endogenous achetylcholine and exogenous antagonists like alpha-bungarotoxin. Contrary to classic nicotinic acetylcholine receptors nicotine blocks acetylcholine-evoked currents in alpha9 receptors giving these receptors a pharmacological profile unknown for any other nicotinic or muscarinic cholinergic receptor subtype. Ligand binding causes a conformational change of the receptor resulting in the formation of a pore that is permeable to Na+ and/or Ca2+ (inward) and K+ (outward) thereby depolarising the neuron. Upregulated by pro-inflammatory cytokines, like TNF-alpha. Mediates fast, short-lived synaptic transmission of neurotransmitters and is less active than the alpha9-alpha10 heteropentamer (CPX-223). Mainly found in peripheral nervous system and non-neuronal cells, esp. in the auditory system (mechanosensory hair, inner-ear tissue, the cochlea) but also in tonsils, immortalized B-cells, cultured T-cells and PBMCs, keratinocytes and in the pituitary gland. In the auditory system assembles, possibly with the alpha10 subunit, to form the receptor that mediates synaptic transmission between efferent olivocochlear cholinergic fibers which descend from the brainstem and hair cells of the cochlea.

Properties: Homopentamer. The alpha subunit always supplies the ‘plus’-side of the ligand binding interface and determines ligand affinity whilst any subunit can supply the ‘minus’-binding side which determines ligand selectivity. At least two ligand binding sides are present. Each subunit has four transmembrane domains and the transmembrane domains 2 line the channel influencing channel conductance and ion selectivity. Signal sequences guide cotranslational assembly in the ER membrane. Palmitoylation of cysteine residues during assembly influence cell-specific expression on the plasma membrane. N-linked, NH2-terminal glycosylation is required for insertion into the plasma membrane. Phosphorylation of the cytoplasmic loop regulates assembly, expression and function. MW ~290 kD for pentamer.

Gene Ontology: regulation of nitric oxide metabolic process (GO:0080164); membrane depolarization (GO:0051899); nicotinic acetylcholine-gated receptor-channel complex (GO:0005892); acetylcholine-gated cation channel activity (GO:0022848); acetylcholine binding (GO:0042166); response to auditory stimulus (GO:0010996)

Components:
- Chrna9 (UniProt G3X8Z7), 5 copies

Ligands: acetylcholine (CHEBI:15355)
Evidence: biological system reconstruction evidence based on inference from background scientific knowledge used in manual assertion (ECO:0005547)
References: PMID 19126755, PMID 10353988, PMID 19481063, PMID 25460185, PMID 25193338